Compound: Domoic acid
KEGG compound C13732

[Properties]
  Formula: C15H21NO6
  Exact mass: 311.1369
  Mol weight: 311.33

[Classification]
  Natural toxins > Marine biotoxins > Amnesic Shellfish Poisoning; ASP > Kainoids

[Cross-references]
  CAS: 14277-97-5
  PubChem: 586321
  ChEBI: 34727
  KNApSAcK: C00034487
  PDB-CCD: DOQ[PDBj]
  NIKKAJI: J21.406J
